MNXR150498: 7(1)-hydroxychlorophyll a:ferredoxin oxidoreductase

Reaction: 7(1)-hydroxychlorophyll a + 2 a reduced ferredoxin [iron-sulfur] cluster + 2 H(+) = chlorophyll a + 2 an oxidized ferredoxin [iron-sulfur] cluster + H2O
Mass and charge balanced.
EC numbers: 1.17.7.2 (7-hydroxymethyl chlorophyll a reductase)

The same reaction in each source database:
- KEGG R09071 (7(1)-hydroxychlorophyll a:ferredoxin oxidoreductase): 7(1)-Hydroxychlorophyll a + 2 Reduced ferredoxin + 2 H+ <=> Chlorophyll a + 2 Oxidized ferredoxin + H2O
- ModelSEED rxn15941 (7(1)-hydroxychlorophyll a:ferredoxin oxidoreductase; R09071): 2 H+ + 2 Reducedferredoxin + 7(1)-Hydroxychlorophyll a = H2O + Chlorophyll a + 2 Oxidizedferredoxin
